Signaling pathways involved in the inhibition of EMT by CHBP
Cyclic helix B peptide inhibits ischemia reperfusion-induced renal fibrosis via the PI3K/Akt/FoxO3a pathway. Cheng Yang, et al. J Transl Med. 2015;13:355. PMC4641348, Fig. 6

Signaling pathways involved in the inhibition of EMT by CHBP. CHBP stimulates the PI3 K/Akt signaling pathway to phosphorylate FoxO3a, leading to cytoplasmic sequestration of the transcription factor and inactivation of transcriptional activity. The absence of FoxO3a transcriptional activity results in decreased EMT-associated gene expression. Wortmannin can also inhibit PI3 K activity

Automatic matches of the figure's words to Homo sapiens gene names (unchecked): PIK3CG, AKT2, PIK3R5, PIK3R6, PIK3CD, PIK3R3, TPR, PIK3CB, AKT1, PIK3R4, AKT3, PIK3CA
